PDGFC: pathway-derived functional interactions
Reactome functional interaction network. Organism: Homo sapiens.

- PDGFC is acted on by [catalysis] PLAT, PLG.
- PDGFC is acted on by [expression control] EGR1, FLI1, SMAD1, SP1.
- PDGFC is functionally linked, without direction, to [same complex, shared input] PDGFRA, PDGFRB.